Acidic phospholipase A2 Ts-A3 (UniProt Q6H3C9, HMDBP14591); also called svPLA2, Phosphatidylcholine 2-acylhydrolase

Organism: Trimeresurus stejnegeri
EC: 3.1.1.4
Specific function: Snake venom phospholipase A2 (PLA2) that shows a moderate inhibition of ADP-induced human platelet aggregation when tested on platelet rich plasma. Exhibits high hydrolytic activities and prefers the anionic micelles (dPPC with deoxycholate) to the zwitterionic micelles (dPPC with Triton X-100). PLA2 catalyzes the calcium-dependent hydrolysis of the 2-acyl groups in 3-sn-phosphoglycerides.
Domains: Phospholip_A2_1 (PF00068)

Associated metabolites:
Triton X-100

Gene Ontology:
Biological process: phospholipid metabolic process; lipid catabolic process; arachidonic acid secretion
Cellular component: extracellular region
Molecular function: calcium ion binding; phospholipase A2 activity; toxin activity; phospholipase A2 activity (consuming 1,2-dipalmitoylphosphatidylcholine); phospholipase A2 activity consuming 1,2-dioleoylphosphatidylethanolamine)

References:
PMID 12959640